MNXR145769: NDH 1

Reaction: 2 PMF (MNXM01) [side 1] + NADP(+) (MNXM5) [side 2] + menaquinol-6 (MNXM7517) [side 2] = 2 PMF (MNXM01) [side 2] + Menaquinone 6 (MNXM727390) [side 2] + NADPH (MNXM738702) [side 2]
Not balanced or not checked. Transport between compartments.
Compounds:
- PMF (MNXM01; mnx:PMF), H, charge 1, SMILES [H+]
- NADP(+) (MNXM5; chebi:58349), C21H25N7O17P3, charge -3, SMILES NC(=O)C1=CC=C[N+]([C@@H]2O[C@H](COP(=O)([O-])OP(=O)([O-])OC[C@H]3O[C@@H](N4C=NC5=C4N=CN=C5N)[C@H](OP(=O)([O-])[O-])[C@@H]3O)[C@@H](O)[C@H]2O)=C1
- menaquinol-6 (MNXM7517; chebi:84536), C41H58O2, charge 0, SMILES CC(C)=CCC/C(C)=C/CC/C(C)=C/CC/C(C)=C/CC/C(C)=C/CC/C(C)=C/CC1=C(C)C(O)=C2C=CC=CC2=C1O
- Menaquinone 6 (MNXM727390; biggM:mqn6)
- NADPH (MNXM738702; chebi:57783), C21H26N7O17P3, charge -4, SMILES NC(=O)C1=CN([C@@H]2O[C@H](COP(=O)([O-])OP(=O)([O-])OC[C@H]3O[C@@H](N4C=NC5=C4N=CN=C5N)[C@H](OP(=O)([O-])[O-])[C@@H]3O)[C@@H](O)[C@H]2O)C=CC1

The same reaction in each source database:
- BiGG NDH_1 (NDH 1): Nicotinamide adenine dinucleotide phosphate [cytosol] + 2 H+ [extracellular] + Menaquinol 6 [cytosol] = 3 H+ [cytosol] + Nicotinamide adenine dinucleotide phosphate - reduced [cytosol] + Menaquinone 6 [cytosol]
